Illustrates the cholinergic anti-inflammatory pathway, in which afferent signals from inflammatory cytokines, such as TNFA and IL-1, activate the vagus nerve
The Collapse of Brain Clearance: Glymphatic-Venous Failure, Aquaporin-4 Breakdown, and AI-Empowered Precision Neurotherapeutics in Intracranial Hypertension. Matei Șerban, et al. Int J Mol Sci. 2025 Aug;26(15). PMC12346332, F1

Illustrates the cholinergic anti-inflammatory pathway, in which afferent signals from inflammatory cytokines, such as TNF-α and IL-1, activate the vagus nerve. This activation is processed through the nucleus tractus solitarius (NTS) and dorsal motor nucleus (DMN) in the brainstem. The efferent vagus nerve subsequently releases acetylcholine, which binds to nicotinic receptors on macrophages, inhibiting cytokine production. By suppressing neuroinflammatory pathways, this mechanism has the potential to attenuate ICP elevation caused by cytokine-mediated disruption of the blood–brain barrier and glymphatic dysfunction

Text mining of the figure suggests these Homo sapiens genes: TNF, HMGB1, NTS
